Reaction: (5Z,8Z,11Z,14Z,17Z)-eicosapentaenoyl-CoA [side 1] = (5Z,8Z,11Z,14Z,17Z)-eicosapentaenoyl-CoA [side 2]
Mass and charge balanced. Transport between compartments.

The same reaction in each source database:
- BiGG: Timnodonyl coenzyme A [model boundary] = Timnodonyl coenzyme A [cytosol]
- BiGG: Timnodonyl coenzyme A [peroxisome] = Timnodonyl coenzyme A [cytosol]
- VMH: timnodonyl coenzyme A [cytosol] => timnodonyl coenzyme A [peroxisome]

Names: Sink tmndnccoa; Fatty acid intracellular transport

Source identifiers: BiGG SK_tmndnccoa_c, BiGG TMNDNCCOAtx, VMH TMNDNCCOAtx
MetaNetX MNXR104902
